Aplp2
Organism: Mus musculus
Protein name: Amyloid beta precursor like protein 2

Receptors in cell-cell communication lists:
1. Cntn4 (Contactin-4): listed by ConnectomeDB2025; inferred from the human pair; PMID 34958801
2. Cntn5 (Contactin-5): listed by ConnectomeDB2025; inferred from the human pair; PMID 34958801
3. H2-D1 (H-2 class I histocompatibility antigen, D-B alpha chain): listed by Baccin 2020; membrane ligand; curators' verdict: incorrect